Regulated entity: NEFM
Type: protein
Organism: Homo sapiens
Identifier: P07197
Protein name: Neurofilament medium polypeptide

Curated causal relations that act on it:
- CDK5 (Cyclin-dependent kinase 5) down-regulates the quantity of NEFM by phosphorylation.
  Evidence (PMID 28634551; Homo sapiens): Converse to the effect of PKA overexpression, overexpression of CDK5 and its activator, p35, decreased the association between spinophilin and NF-M as well as the expression of NF-M. Moreover, CDK5 phosphorylates NF-M [ xref ], and this was also apparent in our data, given a dramatic molecular weight shift in the NF-M band following CDK5 overexpression.
- CHD8 (ATP-dependent chromatin remodeler CHD8) down-regulates the quantity of NEFM by transcriptional regulation.
  Evidence (PMID 32839322; Mus musculus): Many of the most significantly up-regulated genes in Chd8+/− and Chd8−/− NPCs are involved in later stages of neuronal development, including Ascl1 [a central driver of neural reprogramming (29)], Dcx, Map2, Nefm, Neurod4, and Neurog1 (Fig. 2 E and F). Additionally, we found that Sox3 is derepressed in both Chd8+/− and Chd8−/− NPCs, and several other Sox TF members (Sox2, Sox7, and Sox11) became derepressed in the Chd8−/− cells